# JNK inhibitor 9l
Type: synthetic organic

Targets:
mitogen-activated protein kinase 10 [MAPK10] (inhibitor, inhibition, selective; pIC50 6.8; human; PMID 19947601)
mitogen-activated protein kinase 8 [MAPK8] (inhibitor, inhibition, selective; pIC50 7.0; human; PMID 19947601)